EC 3.5.2.B2: (+)-gamma-lactamase (BRENDA) (part 2 of 2)
Reaction: a (+)-gamma-lactam + H2O = a substituted gamma-amino acid

Temperature optimum:
- 100 °C; Aeropyrum pernix [Ren 2015]
- 25 °C; Microbacterium hydrocarbonoxydans [Gao 2016]
- 25 °C (assay at); Microbacterium hydrocarbonoxydans [Gao 2017]
- 25 °C (wild-type enzyme); Microbacterium hydrocarbonoxydans [Gao 2018]
- 30 °C; Delftia acidovorans [Xue 2015]
- 30 °C (assay at); Microbacterium hydrocarbonoxydans [Gao 2018]
- 30 °C (soluble enzyme); Escherichia coli [Wang 2015]
- 35 °C (mutant enzyme E95K/V54S); Microbacterium hydrocarbonoxydans [Gao 2018]
- 37 °C (assay at); Saccharolobus solfataricus [Gao 2019]
- 40 °C (mutant enzyme R162T/V54L); Microbacterium hydrocarbonoxydans [Gao 2018]
- 45 °C; Bradyrhizobium japonicum [Gao 2015]
- 50 °C; Bacillus thuringiensis [Su 2018]
- 60 °C; Rhodococcus erythropolis [Li 2018]
- 60 °C (enzyme immobilized on macroporous resin using glutaraldehyde cross-linkage); Escherichia coli [Wang 2015]
- 80 °C (mutant enzyme V203N/Y388H/I336R); Saccharolobus solfataricus [Gao 2019]
- 90 °C (wild-type enzyme and mutant enzymes I336R, I336H, V203N/I336R and Y388H/I366R); Saccharolobus solfataricus [Gao 2019]

Temperature range:
- 20-35 °C (20°C: about 95% of maximal activity, 35°C: about 50% of maximal activity, wild-type enzyme); Microbacterium hydrocarbonoxydans [Gao 2016]
- 20-45 °C (20°C: about 80% of maximal activity, 45°C: about 40% of maximal activity, wild-type enzyme); Microbacterium hydrocarbonoxydans [Gao 2018]
- 20-50 °C (20°C: about 80% of maximal activity, 50°C: about 50% of maximal activity, soluble enzyme); Escherichia coli [Wang 2015]
- 20-55 °C (20°C: about 70% of maximal activity, 55°C: about 55% of maximal activity, mutant enzyme E95K/V54S); Microbacterium hydrocarbonoxydans [Gao 2018]
- 20-55 °C (20°C: about 75% of maximal activity, 55°C: about 60% of maximal activity, mutant enzyme R162T/V54L); Microbacterium hydrocarbonoxydans [Gao 2018]
- 20-80 °C (20°C: about 60% of maximal activity, 80°C: about 40% of maximal activity); Bacillus thuringiensis [Su 2018]
- 40 °C (rapid loss of activity above); Bradyrhizobium japonicum [Gao 2015]
- 40-80 °C (40°C: about 45% of maximal activity, 80°C: about 30% of maximal activity, enzyme immobilized on macroporous resin using glutaraldehyde cross-linkage); Escherichia coli [Wang 2015]
- 60-100 °C (60°C: about 45% of maximal activity, 100°C: about 55% of maximal activity, mutant enzyme I336R); Saccharolobus solfataricus [Gao 2019]
- 60-100 °C (60°C: about 50% of maximal activity, 90°C: about 75% of maximal activity, 100°C: about 30% of maximal activity, mutant enzyme V203N/I336R/Y388H); Saccharolobus solfataricus [Gao 2019]
- 80-100 °C (80°C: about 80% of maximal activity, 100°C: about 75% of maximal activity); Saccharolobus solfataricus [Gao 2019]

pH stability:
- 4-10.1 (1 h, stable); Bacillus thuringiensis [Su 2018]
- 5-10 (30 min, the enzyme is relatively stable); Microbacterium hydrocarbonoxydans [Gao 2016]
- 5-10 (stable within); Bradyrhizobium japonicum [Gao 2015]

Thermal stability:
- 100 °C (12 h, no loss of activity); Aeropyrum pernix [Ren 2015]
- 20 °C (pH 7.0, 1 h, no loss of activity); Bacillus thuringiensis [Su 2018]
- 30 °C (5 h, about 55% loss of activity); Microbacterium hydrocarbonoxydans [Gao 2016]
- 30 °C (pH 7.0, 1 h, about 10% loss of activity); Bacillus thuringiensis [Su 2018]
- 35 °C (5 h, about 85% loss of activity); Microbacterium hydrocarbonoxydans [Gao 2016]
- 40 °C (pH 7.0, 1 h, about 10% loss of activity); Bacillus thuringiensis [Su 2018]
- 41 °C (15 min, 50% loss of activity, wild-type enzyme); Microbacterium hydrocarbonoxydans [Gao 2018]
- 48 °C (15 min, 50% loss of activity, mutant enzyme G42T/V56M/G57V); Microbacterium hydrocarbonoxydans [Gao 2018]
- 50 °C (1 h, the enzyme can maintain 100% of its original activity when incubated for 1 h); Rhodococcus erythropolis [Li 2018]
- 50 °C (30 min, soluble enzyme completly loses its activity, enzyme immobilized on macroporous resin using glutaraldehyde cross-linkage loses 10% of its activity); Escherichia coli [Wang 2015]
- 50 °C (pH 7.0, 1 h, about 65% loss of activity); Bacillus thuringiensis [Su 2018]
- 57 °C (15 min, 50% loss of activity, mutant enzyme R162T); Microbacterium hydrocarbonoxydans [Gao 2018]
- 58 °C (15 min, 50% loss of activity, mutant enzyme E95V); Microbacterium hydrocarbonoxydans [Gao 2018]
- 60 °C (15 min, 50% loss of activity, mutant enzyme E95F); Microbacterium hydrocarbonoxydans [Gao 2018]
- 60 °C (30 min, enzyme immobilized on macroporous resin using glutaraldehyde cross-linkage loses 30% of its activity); Escherichia coli [Wang 2015]
- 60 °C (pH 7.0, 1 h, about 80% loss of activity); Bacillus thuringiensis [Su 2018]
- 61 °C (15 min, 50% loss of activity, mutant enzyme E95V/V54L); Microbacterium hydrocarbonoxydans [Gao 2018]
- 62 °C (15 min, 50% loss of activity, mutant enzyme E95V/V54S); Microbacterium hydrocarbonoxydans [Gao 2018]
- 65 °C (15 min, 50% loss of activity, mutant enzyme E95Q/V54L); Microbacterium hydrocarbonoxydans [Gao 2018]
- 66 °C (15 min, 50% loss of activity, mutant enzyme R162T/V54S); Microbacterium hydrocarbonoxydans [Gao 2018]
- 67 °C (15 min, 50% loss of activity, mutant enzyme E95Q/V54S); Microbacterium hydrocarbonoxydans [Gao 2018]
- 68 °C (15 min, 50% loss of activity, mutant enzyme E95K/V54L); Microbacterium hydrocarbonoxydans [Gao 2018]
- 69 °C (15 min, 50% loss of activity, mutant enzyme R162T/V54L); Microbacterium hydrocarbonoxydans [Gao 2018]
- 70 °C (15 min, 50% loss of activity, mutant enzyme E95K/V54S); Microbacterium hydrocarbonoxydans [Gao 2018]
- 70 °C (15 min, 50% loss of activity, mutant enzyme E95Q); Microbacterium hydrocarbonoxydans [Gao 2018]
- 72 °C (15 min, 50% loss of activity, mutant enzyme E95K); Microbacterium hydrocarbonoxydans [Gao 2018]

Crystal structure:
- homology modeling and molecular docking. The active site is located in the middle of the core structure, the catalytic triad is constituted by residues S171, S195, C145; Bradyrhizobium japonicum [Gao 2015]
- molecular modeling. Structure does not show similartity to the domain structure of known gamma-lactamases, leading to gamma lactamase type II; Aeropyrum pernix [Ren 2015]
- purified apo-form, (+)-gamma-lactam bound, and (-)-gamma-lactam bound forms of the enzyme, X-ray diffraction structure determination and analysis at 1.79-2.05 A resolution; Microbacterium hydrocarbonoxydans [Gao 2017]
- sitting drop vapor diffusion method at 20°C, crystal structures of the apo-form, (+)-gamma-lactam bound, and (-)-gamma-lactam bound forms of the enzyme; Microbacterium hydrocarbonoxydans [Gao 2017]

Cloning:
- DNA and amino acid sequence determination and analysis, sequence comparisons; Microbacterium hydrocarbonoxydans [Gao 2017]
- expressed in Escherichia coli Rosetta (DE3); Bacillus thuringiensis [Su 2018]
- expression in Escherichia coli; Bradyrhizobium japonicum, Fusarium pseudograminearum, Fusarium graminearum [Gao 2015, Kettle 2015]
- expression in Escherichia coli BL21 (DE3); Escherichia coli [Wang 2015]
- expression in Escherichia coli Rosetta (DE3); Saccharolobus solfataricus, Microbacterium hydrocarbonoxydans [Gao 2019, Gao 2017]
- expression in Escherichia coli TOP10 cells; Saccharolobus solfataricus [Wang 2019]
- overexpressed in Escherichia coli coli Rosetta (DE3); Microbacterium hydrocarbonoxydans [Gao 2016]
- overexpression in Escherichia coli BL21(DE3); Rhodococcus erythropolis [Li 2018]

Application:
- drug development (application of the enzyme in antiviral drug synthesis. The enzyme catalyzes the specific hydrolysis of (+)-gamma-lactam out of the racemic gamma-lactam (2-azabicyclo[2.2.1]hept-5-en-3-one) to leave optically pure (-)-gamma-lactam, which is the key building block of antiviral drugs such as carbovir and abacavir); Microbacterium hydrocarbonoxydans [Gao 2017]
- drug development (the enzyme can be a promising candidate of biocatalyst for industrial applications of highly valuable chiral pharmaceutical chemicals); Microbacterium hydrocarbonoxydans [Gao 2016]
- drug development (the enzyme is an ideal catalyst for the preparation of carbocyclic nucleosides of pharmaceutical interest. IT can be used in a scalable bioprocess and is an efficient, economical, and environmentally route for producing optically pure (-)-gamma-lactam); Rhodococcus erythropolis [Li 2018]
- drug development (the use of gamma-lactamase as a biocatalyst offers an attractive and environmentally friendly approach for the synthesis of a broad range of carbocyclic nucleoside drugs. The enzyme can be used for enzymatic kinetic resolution of racemic Vince lactam (2-azabicyclo[2.2.1]hept-5-en-3-one) in the industry. Optically pure enantiomers and their hydrolytic products are widely employed as key chemical intermediates for developing a wide range of carbocyclic nucleoside medicines, including US FDA-approved drugs peramivir and abacavir); Escherichia coli, Bradyrhizobium japonicum, Pseudomonas fluorescens, Delftia acidovorans, Rhodococcus erythropolis, Burkholderia cepacia, Saccharolobus solfataricus, Ralstonia solanacearum, Rhodococcus globerulus, Aeropyrum pernix, Nocardia farcinica, Delftia sp., Microbacterium hydrocarbonoxydans, Pseudomonas granadensis [Zhu 2018]
- industry (the enzyme can be a promising candidate of biocatalyst for industrial applications of highly valuable chiral pharmaceutical chemicals); Microbacterium hydrocarbonoxydans [Gao 2016]
- synthesis ((+)-gamma-lactamase catalyzes the specific hydrolysis of (+)-gamma-lactam out of the racemic gamma-lactam (2-azabicyclo[2.2.1]hept-5-en-3-one) to leave optically pure (-)-gamma-lactam, which is the key building block of antiviral drugs such as carbovir and abacavir); Microbacterium hydrocarbonoxydans [Gao 2017]
- synthesis (enantioselective resolution of 100 g/l 2-azabicyclo[2.2.1]hept-5-en-3-one, is achieved with 10 g/l dry cells, resulting in 55.2% conversion and 99% enantiomeric excess of the (-)-gamma-lactam, i.e. (1R,4S)-2-azabicyclo[2.2.1]hept-5-en-3-one); Delftia acidovorans [Xue 2015]
- synthesis (mutant enzyme Q192S/L223Y can be employed for the preparation of (-)-gamma-lactam and also for that of (2S,3R)-ethyl 3-phenylglycidate); Saccharolobus solfataricus [Wang 2019]
- synthesis (the enantiomers of substrate 2-azabicyclo[2.2.1]hept-5-en-3-one (gamma-lactam) are key chiral synthons in the synthesis of antiviral drugs such as carbovir and abacavir); Bradyrhizobium japonicum [Gao 2015]
- synthesis (the enzyme may become a potential tool for the production of (-)-gamma-lactam because of its superior physicochemical properties and high enzyme activity); Bacillus thuringiensis [Su 2018]
- synthesis (the transformation of an active but unstable mesophilic enzyme into a stable catalyst, achieved by immobilizing the enzyme on macroporous resins, provides a feasible approach for the preparation of optically active (-)-Vince lactam (i.e. 2-azabicyclo [2.2.1] hept-5-en-3-one), which is an important chiral synthon used as an intermediate in organic chemistry); Escherichia coli [Wang 2015]

Names used:
- (+) gamma-lactamase; Escherichia coli [Wang 2015]
- (+)-gamma-lactamase; Microbacterium hydrocarbonoxydans [Gao 2017]
- BJ6T_02120; Bradyrhizobium japonicum [Gao 2015]
- Daci_0225; Delftia acidovorans [Xue 2015]
- Delm; Delftia acidovorans [Xue 2015]
- FDB1; Fusarium pseudograminearum, Fusarium graminearum [Kettle 2015]
- FGSG_00079; Fusarium graminearum [Kettle 2015]
- FPSE_08124; Fusarium pseudograminearum [Kettle 2015]
- IHL; Microbacterium hydrocarbonoxydans [Gao 2017]
- isochorismatase-like hydrolase; Microbacterium hydrocarbonoxydans [Gao 2017]
- Mh33H4-5540; Microbacterium hydrocarbonoxydans [Gao 2016, Gao 2017]
- MhIHL; Microbacterium hydrocarbonoxydans [Gao 2018, Gao 2017]
- RutB; Escherichia coli [Wang 2015]
- Sslact; Saccharolobus solfataricus [Gao 2019]
- Sspg; Saccharolobus solfataricus [Wang 2019]
- SYJ322B5; Bacillus thuringiensis [Su 2018]

References:
[Xue 2015] Xue, T.Y.; Xu, G.C.; Han, R.Z.; Ni, Y. Soluble expression of (+)-gamma-lactamase in Bacillus subtilis for the enantioselective preparation of abacavir precursor (2015), Appl. Biochem. Biotechnol., 176, 1687-1699.
[Ren 2015] Ren, L.; Zhu, S.; Shi, Y.; Gao, S.; Zheng, G. Enantioselective resolution of gamma-lactam by a novel thermostable type II (+)-gamma-lactamase from the hyperthermophilic archaeon Aeropyrum pernix (2015), Appl. Biochem. Biotechnol., 176, 170-184.
[Gao 2015] Gao, S.; Zhu, S.; Huang, R.; Lu, Y.; Zheng, G. Efficient synthesis of the intermediate of abacavir and carbovir using a novel (+)-gamma-lactamase as a catalyst (2015), Bioorg. Med. Chem. Lett., 25, 3878-3881.
[Kettle 2015] Kettle, A.J.; Carere, J.; Batley, J.; Benfield, A.H.; Manners, J.M.; Kazan, K.; Gardiner, D.M. A gamma-lactamase from cereal infecting Fusarium spp. catalyses the first step in the degradation of the benzoxazolinone class of phytoalexins (2015), Fungal Genet. Biol., 83, 1-9.
[Gao 2018] Gao, S.; Zhu, S.; Huang, R.; Li, H.; Wang, H.; Zheng, G. Engineering the enantioselectivity and thermostability of a (+)-?-lactamase from Microbacterium hydrocarbonoxydans for kinetic resolution of Vince lactam (2-azabicyclo[2.2.1]hept-5-en-3-one) (2018), Appl. Environ. Microbiol., 84, e01780-17 .
[Gao 2016] Gao, S.; Huang, R.; Zhu, S.; Li, H.; Zheng, G. Identification and characterization of a novel (+)-gamma-lactamase from Microbacterium hydrocarbonoxydans (2016), Appl. Microbiol. Biotechnol., 100, 9543-9553 .
[Gao 2019] Gao, S.; Lu, Y.; Li, Y.; Huang, R.; Zheng, G. Enhancement in the catalytic activity of Sulfolobus solfataricus P2 (+)-?-lactamase by semi-rational design with the aid of a newly established high-throughput screening method (2019), Appl. Microbiol. Biotechnol., 103, 251-263 .
[Wang 2019] Wang, J.; Zhao, H.; Zhao, G.; Chen, D.; Tao, Y.; Wu, S. Enhancing the atypical esterase promiscuity of the gamma-lactamase Sspg from Sulfolobus solfataricus by substrate screening (2019), Appl. Microbiol. Biotechnol., 103, 4077-4087 .
[Wang 2015] Wang, J.; Zhu, J.; Wu, S. Immobilization on macroporous resin makes E. coli RutB a robust catalyst for production of (-) Vince lactam (2015), Appl. Microbiol. Biotechnol., 99, 4691-4700 .
[Li 2018] Li, H.; Zhu, S.; Zheng, G. Promiscuous (+)-gamma-lactamase activity of an amidase from nitrile hydratase pathway for efficient synthesis of carbocyclic nucleosides intermediate (2018), Bioorg. Med. Chem. Lett., 28, 1071-1076 .
[Zhu 2018] Zhu, S.; Zheng, G. Dynamic kinetic resolution of Vince lactam catalyzed by gamma-lactamases a mini-review (2018), J. Ind. Microbiol. Biotechnol., 45, 1017-1031 .
[Su 2018] Su, Y.; Gao, S.; Li, H.; Zheng, G. Enantioselective resolution of gamma-lactam utilizing a novel (+)-gamma-lactamase from Bacillus thuringiensis (2018), Proc. Biochem., 72, 96-104 .
[Gao 2017] Gao, S.; Zhou, Y.; Zhang, W.; Wang, W.; Yu, Y.; Mu, Y.; Wang, H.; Gong, X.; Zheng, G.; Feng, Y. Structural insights into the ?-lactamase activity and substrate enantioselectivity of an isochorismatase-like hydrolase from Microbacterium hydrocarbonoxydans (2017), Sci. Rep., 7, 44542 .